aspartate kinase
Rhea reaction RHEA:23776

Enzyme classification: EC 2.7.2.4, aspartate kinase
Equation: L-aspartate + ATP = 4-phospho-L-aspartate + ADP
Left side:
- L-aspartate [L-aspartate(1−)]: CHEBI:29991; formula C4H6NO4, charge -1; SMILES [NH3+][C@@H](CC(=O)[O-])C(=O)[O-]
- ATP [ATP(4−)]: CHEBI:30616; formula C10H12N5O13P3, charge -4; SMILES Nc1ncnc2c1ncn2[C@@H]1O[C@H](COP(=O)([O-])OP(=O)([O-])OP(=O)([O-])[O-])[C@@H](O)[C@H]1O
Right side:
- 4-phospho-L-aspartate [4-phosphonato-L-aspartic acid(2−)]: CHEBI:57535; formula C4H6NO7P, charge -2; SMILES [NH3+][C@@H](CC(=O)OP(=O)([O-])[O-])C(=O)[O-]
- ADP [ADP(3−)]: CHEBI:456216; formula C10H12N5O10P2, charge -3; SMILES Nc1ncnc2c1ncn2[C@@H]1O[C@H](COP(=O)([O-])OP(=O)([O-])[O-])[C@@H](O)[C@H]1O
Reaction SMILES (left to right): [NH3+][C@@H](CC(=O)[O-])C(=O)[O-].NC1=NC=NC2=C1N=CN2[C@@H]1O[C@H](COP(=O)([O-])OP(=O)([O-])OP(=O)([O-])[O-])[C@@H](O)[C@H]1O>>[NH3+][C@@H](CC(=O)OP(=O)([O-])[O-])C(=O)[O-].NC1=NC=NC2=C1N=CN2[C@@H]1O[C@H](COP(=O)([O-])OP(=O)([O-])[O-])[C@@H](O)[C@H]1O
Status: approved, chemically balanced.
Gene Ontology function: GO:0004072 aspartate kinase activity
Cross-references: EcoCyc ASPARTATEKIN-RXN; MetaCyc ASPARTATEKIN-RXN; KEGG R00480

Enzymes curated in Swiss-Prot (54 proteins, 44 organisms):
- Arabidopsis thaliana (Mouse-ear cress): AK2, Aspartokinase 2, chloroplastic (O23653); AKHSDH2, Bifunctional aspartokinase/homoserine dehydrogenase 2, chloroplastic (O81852; physiological direction left-to-right; experimental; PMID:11812230, PMID:16216875, PMID:12435751); AK1, Aspartokinase 1, chloroplastic (Q9LYU8); AK3, Aspartokinase 3, chloroplastic (Q9S702); AKHSDH1, Bifunctional aspartokinase/homoserine dehydrogenase 1, chloroplastic (Q9SA18; physiological direction left-to-right; experimental; PMID:16216875)
- Bacillus subtilis (strain 168): lysC, Aspartokinase 2 (P08495; experimental; PMID:15033471); yclM, Aspartokinase 3 (P94417; experimental; PMID:11471740); dapG, Aspartokinase 1 (Q04795)
- Escherichia coli (strain K12): thrA, Bifunctional aspartokinase/homoserine dehydrogenase 1 (P00561; physiological direction left-to-right; by similarity); metL, Bifunctional aspartokinase/homoserine dehydrogenase 2 (P00562; physiological direction left-to-right; by similarity); lysC, Lysine-sensitive aspartokinase 3 (P08660; experimental; PMID:14623187)
- Pseudomonas fluorescens (strain SBW25): PFLU_4747, Aspartate kinase (C3JXY0; experimental; PMID:4357740, PMID:4357741)
- Pseudomonas putida (strain ATCC 47054 / DSM 6125 / CFBP 8728 / NCIMB 11950 / KT2440): PP_4473, Aspartate kinase (Q88EI9; experimental; PMID:5441401)
- Saccharomyces cerevisiae (strain ATCC 204508 / S288c) (Baker's yeast): HOM3, Aspartokinase (P10869; physiological direction left-to-right; experimental; PMID:10509015, PMID:14623312, PMID:15358146, PMID:9315655)
- Stutzerimonas stutzeri (strain A1501) (Pseudomonas stutzeri): ask, Aspartate kinase Ask_Ect (A4VFY3; experimental; PMID:21725014); lysC, Aspartate kinase Ask_LysC (A4VJB4; experimental; PMID:21725014)
- Thermus thermophilus: ask, Aspartokinase (P61489; experimental; PMID:16232547, PMID:7773416)
- Aquifex aeolicus (strain VF5): lysC, Aspartokinase (O67221)
- Bacillus sp. (strain MGA3): lysC, Aspartokinase (Q59229)
- Buchnera aphidicola subsp. Acyrthosiphon pisum (strain APS) (Acyrthosiphon pisum symbiotic bacterium): thrA, Bifunctional aspartokinase/homoserine dehydrogenase (P57290; physiological direction left-to-right; by similarity)
- Buchnera aphidicola subsp. Baizongia pistaciae (strain Bp): thrA, Bifunctional aspartokinase/homoserine dehydrogenase (Q89AR4; physiological direction left-to-right; by similarity)
- Buchnera aphidicola subsp. Schizaphis graminum (strain Sg): thrA, Bifunctional aspartokinase/homoserine dehydrogenase (Q8K9U9; physiological direction left-to-right; by similarity)
- Candida albicans (strain SC5314 / ATCC MYA-2876) (Yeast): HOM3, Aspartokinase (A0A1D8PMB8; physiological direction left-to-right; by similarity)
- Chlamydia muridarum (strain MoPn / Nigg): lysC, Aspartokinase (Q9PK32)
- Chlamydia pneumoniae (Chlamydophila pneumoniae): lysC, Aspartokinase (Q9Z6L0)
- Chlamydia trachomatis serovar D (strain ATCC VR-885 / DSM 19411 / UW-3/Cx): lysC, Aspartokinase (O84367)
- Corynebacterium efficiens (strain DSM 44549 / YS-314 / AJ 12310 / JCM 11189 / NBRC 100395): lysC, Aspartokinase (Q8RQN1)
- Corynebacterium flavescens: lysC, Aspartokinase (P41398)
- Corynebacterium glutamicum (strain ATCC 13032 / DSM 20300 / JCM 1318 / BCRC 11384 / CCUG 27702 / LMG 3730 / NBRC 12168 / NCIMB 10025 / NRRL B-2784 / 534): lysC, Aspartokinase (P26512)
- Cryptococcus neoformans (strain H99 / ATCC 208821 / CBS 10515 / FGSC 9487) (Cryptococcus neoformans var. grubii serotype A): HOM3, Aspartokinase (J9VS37; physiological direction left-to-right; by similarity)
- Daucus carota (Wild carrot): Bifunctional aspartokinase/homoserine dehydrogenase, chloroplastic (P37142; physiological direction left-to-right; by similarity)
- Fusarium oxysporum f. sp. lycopersici (strain 4287 / CBS 123668 / FGSC 9935 / NRRL 34936) (Fusarium vascular wilt of tomato): FUB3, Aspartate kinase FUB3 (A0A0D2YG09; curator inference; PMID:25372119)
- Geobacillus stearothermophilus (Bacillus stearothermophilus): lysC, Aspartokinase (P53553)
- Gibberella fujikuroi (strain CBS 195.34 / IMI 58289 / NRRL A-6831) (Bakanae and foot rot disease fungus) (Fusarium fujikuroi): FUB3, Aspartate kinase FUB3 (S0DVT6; curator inference; PMID:26662839)
- Gibberella moniliformis (strain M3125 / FGSC 7600) (Maize ear and stalk rot fungus) (Fusarium verticillioides): FUB3, Aspartate kinase FUB3 (W7MS01; curator inference; PMID:22652150)
- Haemophilus influenzae (strain ATCC 51907 / DSM 11121 / KW20 / Rd): thrA, Bifunctional aspartokinase/homoserine dehydrogenase (P44505; physiological direction left-to-right; by similarity)
- Helicobacter pylori (strain ATCC 700392 / 26695) (Campylobacter pylori): lysC, Aspartokinase (O25827)
- Helicobacter pylori (strain J99 / ATCC 700824) (Campylobacter pylori J99): lysC, Aspartokinase (Q9ZJZ7)
- Methanocaldococcus jannaschii (strain ATCC 43067 / DSM 2661 / JAL-1 / JCM 10045 / NBRC 100440) (Methanococcus jannaschii): MJ0571, Probable aspartokinase (Q57991)
- Mycobacterium bovis (strain ATCC BAA-935 / AF2122/97): ask, Aspartokinase (P0A4Z9)
- Mycobacterium tuberculosis (strain ATCC 25618 / H37Rv): ask, Aspartokinase (P9WPX3)
- Mycobacterium tuberculosis (strain CDC 1551 / Oshkosh): ask, Aspartokinase (P9WPX2)
- Mycolicibacterium smegmatis (Mycobacterium smegmatis): ask, Aspartokinase (P41403)
- Pseudomonas aeruginosa (strain ATCC 15692 / DSM 22644 / CIP 104116 / JCM 14847 / LMG 12228 / 1C / PRS 101 / PAO1): lysC, Aspartokinase (O69077)
- Rickettsia bellii (strain RML369-C): lysC, Aspartokinase (Q1RGM9)
- Rickettsia conorii (strain ATCC VR-613 / Malish 7): lysC, Aspartokinase (Q92GF9)
- Rickettsia felis (strain ATCC VR-1525 / URRWXCal2) (Rickettsia azadi): lysC, Aspartokinase (Q4UK84)
- Rickettsia prowazekii (strain Madrid E): lysC, Aspartokinase (Q9ZCI7)
- Rickettsia typhi (strain ATCC VR-144 / Wilmington): lysC, Aspartokinase (Q68VZ7)
- Schizosaccharomyces pombe (strain 972 / ATCC 24843) (Fission yeast): hom3, Aspartokinase (O60163; physiological direction left-to-right; by similarity)
- Serratia marcescens: thrA, Bifunctional aspartokinase/homoserine dehydrogenase 1 (P27725; physiological direction left-to-right; by similarity)
- Thermus thermophilus (strain ATCC BAA-163 / DSM 7039 / HB27): ask, Aspartokinase (P61488)
- Zea mays (Maize): AKHSDH1, Bifunctional aspartokinase/homoserine dehydrogenase 1, chloroplastic (P49079; physiological direction left-to-right; by similarity); AKHSDH2, Bifunctional aspartokinase/homoserine dehydrogenase 2, chloroplastic (P49080; physiological direction left-to-right; by similarity)

Literature: PMID:11471740, PMID:11368768, PMID:11812230, PMID:5441401, PMID:4562990, PMID:21725014, PMID:16216875, PMID:16232547
